EC 2.1.1.382: methoxylated aromatic compoundcorrinoid protein Co-methyltransferase (BRENDA)
Synonyms: AF_0007, Moth_0386, MTIver, mtoB, mtvB, OdmB, vanillate:corrinoid protein methyltransferase, vdmB, veratrol-O-demethylase, veratrol:corrinoid protein methyl transferase
MetaCyc pathways: methanogenesis from methoxylated aromatic compounds; methoxylated aromatic compound degradation I; methoxylated aromatic compound degradation II
KEGG pathways: Aminobenzoate degradation; Microbial metabolism in diverse environments

Protein in Acetobacterium dehalogenans: Q6W001 [Grimm 2020]; studied in [Engelmann 2001]; odmB (O87604) [Kaufmann 1998]
Substrates and products in Acetobacterium dehalogenans: (3,4-dimethoxyphenyl)methanol + a [Co(I) methoxylated corrinoid protein dhaf4611] -> a [methyl-Co(III) methoxylated corrinoid protein dhaf4611] + 4-(hydroxymethyl)-2-methoxyphenol + 5-(hydroxymethyl)-2-methoxyphenol (dhaf4611, i.e. carrier protein from Desulfitobacterium hafniense) [Grimm 2020]; 1,2-dimethoxy-4-methylbenzol + a [Co(I) methoxylated corrinoid protein dhaf4611] -> a [methyl-Co(III) methoxylated corrinoid protein dhaf4611] + 2-methoxy-4-methylphenol + 2-methoxy-5-methylphenol (dhaf4611, i.e. carrier protein from Desulfitobacterium hafniense) [Grimm 2020]; 2,3-dimethoxynaphthalene + a [Co(I) methoxylated corrinoid protein dhaf4611] -> a [methyl-Co(III) methoxylated corrinoid protein dhaf4611] + 3-methoxynaphthalen-2-ol + naphthalen-2,3-diol [Grimm 2020]; 3,4-dimethoxybenzaldehyde + a [Co(I) methoxylated corrinoid protein dhaf4611] -> a [methyl-Co(III) methoxylated corrinoid protein dhaf4611] + 4-hydroxy-3-methoxy-benzaldehyde + 2-hydroxy-3-methoxy-benzaldehyde (dhaf4611, i.e. carrier protein from Desulfitobacterium hafniense) [Grimm 2020]; 3,4-dimethoxyphenol + a [Co(I) methoxylated corrinoid protein dhaf4611] -> a [methyl-Co(III) methoxylated corrinoid protein dhaf4611] + 4-methoxybenzene-1,3-diol (dhaf4611, i.e. carrier protein from Desulfitobacterium hafniense) [Grimm 2020]; veratrol + a [Co(I) methoxylated corrinoid protein dhaf4611] -> a [methyl-Co(III) methoxylated corrinoid protein dhaf4611] + guaiacol (dhaf4611, i.e. carrier protein from Desulfitobacterium hafniense) [Grimm 2020]; veratrol + a [Co(I) methoxylated corrinoid protein VdmA] -> a [methyl-Co(III) methoxylated corrinoid protein VdmA] + guaiacol [Grimm 2020]; 2-methoxyphenol + a [Co(I) methoxylated-aromatic-compound-specific corrinoid protein] -> a [methyl-Co(III) methoxylated-aromatic-compound-specific corrinoid protein] + 1,2-dihydroxybenzol [Engelmann 2001]; 3,4-dimethoxybenzoate + a [Co(I) methoxylated-aromatic-compound-specific corrinoid protein] -> a [methyl-Co(III) methoxylated-aromatic-compound-specific corrinoid protein] + ? [Engelmann 2001]; 3-methoxyphenol + a [Co(I) methoxylated-aromatic-compound-specific corrinoid protein] -> a [methyl-Co(III) methoxylated-aromatic-compound-specific corrinoid protein] + 1,3-dihydroxybenzol [Engelmann 2001]; enzyme is different from vanillate:corrinoid protein methyl transferase. Vanillate, 2-methoxybenzoate, or 4-methoxybenzoate are no substrates [Engelmann 2001]; veratrol + a [Co(I) methoxylated-aromatic-compound-specific corrinoid protein] -> a [methyl-Co(III) methoxylated-aromatic-compound-specific corrinoid protein] + guaiacol [Engelmann 2001]
Substrates and products in Acetobacterium dehalogenans: 2-hydroxyanisole + [Co(I) methoxylated corrinoid protein OdmA] -> [methyl-Co(III) methoxylated corrinoid protein OdmA] + 1,2-dihydroxybenzol (67% of the activity with vanillate, O-demethylase complex) [Kaufmann 1998]; isovanillate + [Co(I) methoxylated corrinoid protein OdmA] -> [methyl-Co(III) methoxylated corrinoid protein OdmA] + 3,4-dihydroxybenzoate (26% of the activity with vanillate, O-demethylase complex) [Kaufmann 1998]; syringate + [Co(I) methoxylated corrinoid protein OdmA] -> [methyl-Co(III) methoxylated corrinoid protein OdmA] + ? (54% of the activity with vanillate, O-demethylase complex) [Kaufmann 1998]; vanillate + [Co(I) methoxylated corrinoid protein OdmA] -> [methyl-Co(III) methoxylated corrinoid protein OdmA] + 3,4-dihydroxybenzoate [Kaufmann 1998]
Metals and ions in Acetobacterium dehalogenans: Zn2+ (highest conversion rates are obtained in presence of 0.02 mM Zn2+) [Grimm 2020]
Function in Acetobacterium dehalogenans: metabolism (oxygen-independent demethylation via methyl transfer is mediated by cobalamin-dependent veratrol-O-demethylase VdmB) [Grimm 2020]; physiological function (an ether-cleaving O-demethylase isolated from syringate-grown cells consists of four proteins, components A, B, C and D. The enzyme system converts only phenyl methyl ethers with a hydroxyl group in the ortho position to the methoxyl moiety. The presence of a carboxyl group in the aromatic compound is not required. Component B serves as vanillate:corrinoid protein methyltransferase (methyltransferase I) mediating the methyl transfer from vanillate to the reduced corrinoid protein component A) [Kaufmann 1998]
Subunits in Acetobacterium dehalogenans: x * 32000, SDS-PAGE [Engelmann 2001]
pH optimum in Acetobacterium dehalogenans: 6.5 [Grimm 2020]
Application in Acetobacterium dehalogenans: synthesis (the demethylation by VdmB transforms a variety of aryl methyl ethers with two functional methoxy moieties either in 1,2-position or in 1,3-position. Biocatalytic reactions enable the regioselective monodemethylation of substituted 3,4-dimethoxy phenol as well as the monodemethylation of 1,3,5-trimethoxybenzene. The VdmB is also applied for the regioselective demethylation of natural compounds such as papaverine and rac-yatein. Best results are obtained in presence of orcinol as final methyl acceptor) [Grimm 2020]
Names used in Acetobacterium dehalogenans: vdmB [Grimm 2020]; veratrol-O-demethylase [Grimm 2020]; MTIver [Engelmann 2001]; veratrol:corrinoid protein methyl transferase [Engelmann 2001]; OdmB [Kaufmann 1998]; vanillate:corrinoid protein methyltransferase [Kaufmann 1998]

Protein in Moorella thermoacetica: Moth_0386 (Q2RLG9) [Pierce 2008]; studied in [Naidu 2001]
Substrates and products in Moorella thermoacetica: dicamba + [Co(I) methoxylated corrinoid protein MtvC] -> a [methyl-Co(III) methoxylated corrinoid protein MtvC] + 3,6-dichloro-2-hydroxybenzoate [Naidu 2001]; vanillate + [Co(I) methoxylated corrinoid protein MtvC] -> a [methyl-Co(III) methoxylated corrinoid protein MtvC] + 3,4-dihydroxybenzoate [Naidu 2001]
Cofactors in Moorella thermoacetica: tetrahydrofolate (required as the acceptor of the methyl group from vanillate, Km value 0.23 mM) [Naidu 2001]
Metals and ions in Moorella thermoacetica: Co(I) (reaction involves Co(I), and is O2 sensitive) [Naidu 2001]
Inhibitors (-) in Moorella thermoacetica: O2 [Naidu 2001]
KM in Moorella thermoacetica: 0.083 mM for vanillate (pH 6.6, 55°C) [Naidu 2001]; 9 mM for dicamba (pH 6.6, 55°C) [Naidu 2001]
Function in Moorella thermoacetica: physiological function (Moorella thermoacetica encodes several homologs of MtvA, MtvB and MtvC genes possibly used for growth on methyl donors other than vanillate and methanol. The function of MtvB is clearly associated with methyl transfer) [Pierce 2008]; physiological function (MtvB is part of an inducible three-component aromatic O-demethylase system. MtvB catalyzes methyl transfer from a phenylmethylether to the cobalt center of MtvC, a corrinoid protein. All three protein components are required for O-demethylase activity) [Naidu 2001]
Subunits in Moorella thermoacetica: x * 48000, SDS-PAGE [Naidu 2001]
Names used in Moorella thermoacetica: Moth_0386 [Pierce 2008]; mtvB [Pierce 2008, Naidu 2001]

Protein in Methermicoccus shengliensis: studied in [Kurth 2021]
Substrates and products in Methermicoccus shengliensis: 2-methoxybenzoate + a [Co(I) methoxylated-aromatic-compound-specific corrinoid protein] -> a [methyl-Co(III) methoxylated-aromatic-compound-specific corrinoid protein] + 2-hydroxybenzoate [Kurth 2021]; trimethyoxybenzoate + a [Co(I) methoxylated-aromatic-compound-specific corrinoid protein] -> a [methyl-Co(III) methoxylated-aromatic-compound-specific corrinoid protein] + ? [Kurth 2021]
Metals and ions in Methermicoccus shengliensis: Co(I) (Co(I) is oxidized to Co(III). With substrate 2-methoxybenzoate, 0.87 micromol Co(III) is formed per min and per mg of MtoB and with trimethyoxybenzoate 0.76 micromol of Co(III) is formed per min and per mg of MtoB) [Kurth 2021]
Function in Methermicoccus shengliensis: physiological function (under methoxydotrophic growth, Methermicoccus shengliensis expresses an O-demethylation/methyltransferase system related to the one used by acetogenic bacteria. The methyl group is transferred from the methoxy compound via a two step-mechanism, first transfer on cobalamin and then further transfer on the C1-carrier tetrahydromethanopterin) [Kurth 2021]
Names used in Methermicoccus shengliensis: mtoB [Kurth 2021]

Protein in Archaeoglobus fulgidus: AF_0007 (O30228) [Welte 2021]
Function in Archaeoglobus fulgidus: physiological function (a most upregulated gene clusters under methoxydotrophic growth contains genes encoding the O-demethylase MtoB, is responsible for O-demethylation of the methoxy compound, the cobalamin binding protein MtoC that accepts the methyl group from MtoB, the reductive activase of MtoC named MtoD, the methyl transferase MtoA which most likely transfers the methyl group from MtoC to tetrahydomethanopterin (H4MPT), and major facilitator superfamily transporters) [Welte 2021]
Names used in Archaeoglobus fulgidus: AF_0007 [Welte 2021]; mtoB [Welte 2021]

References:
[Grimm 2020] Grimm, C.; Lazzarotto, M.; Pompei, S.; Schichler, J.; Richter, N.; Farnberger, J.; Fuchs, M.; Kroutil, W. Oxygen-free regioselective biocatalytic demethylation of methyl-phenyl ethers via methyltransfer employing veratrol-O-demethylase (2020), ACS Catal., 10, 10375-10380 .
[Engelmann 2001] Engelmann, T.; Kaufmann, F.; Diekert, G. Isolation and characterization of a veratrol corrinoid protein methyl transferase from Acetobacterium dehalogenans (2001), Arch. Microbiol., 175, 376-383 .
[Pierce 2008] Pierce, E.; Xie, G.; Barabote, R.; Saunders, E.; Han, C.; Detter, J.; Richardson, P.; Brettin, T.; Das, A.; Ljungdahl, L.; Ragsdale, S. The complete genome sequence of Moorella thermoacetica (f. Clostridium thermoaceticum) (2008), Environ. Microbiol., 10, 2550-2573 .
[Welte 2021] Welte, C.; de Graaf, R.; Dalcin Martins, P.; Jansen, R.; Jetten, M.; Kurth, J. A novel methoxydotrophic metabolism discovered in the hyperthermophilic archaeon Archaeoglobus fulgidus (2021), Environ. Microbiol., 23, 4017-4033 .
[Kaufmann 1998] Kaufmann, F.; Wohlfarth, G.; Diekert, G. O-Demethylase from Acetobacterium dehalogenans Substrate specificity and function of the participating proteins (1998), Eur. J. Biochem., 253, 706-711 .
[Kurth 2021] Kurth, J.; Nobu, M.; Tamaki, H.; de Jonge, N.; Berger, S.; Jetten, M.; Yamamoto, K.; Mayumi, D.; Sakata, S.; Bai, L.; Cheng, L.; Nielsen, J.; Kamagata, Y.; Wagner, T.; Welte, C. Methanogenic archaea use a bacteria-like methyltransferase system to demethoxylate aromatic compounds (2021), ISME J., 15, 3549-3565 .
[Naidu 2001] Naidu, D.; Ragsdale, S. Characterization of a three-component vanillate O-demethylase from Moorella thermoacetica (2001), J. Bacteriol., 183, 3276-3281 .